PLC9, phosphoinositide phospholipase C9 (Arabidopsis thaliana)

Lipid-related gene in the LIPID MAPS Proteome Database (LMP010853). Gene ID 823875. UniProt Q6NMA7.

Synonyms: ATPLC9; phosphatidylinositol-speciwc phospholipase C9; PLC9
Alternate names: phosphoinositide phospholipase C9
EC Number: 3.1.4.11
Catalytic Activity: 1-phosphatidyl-1D-myo-inositol 4,5- bisphosphate + H(2)O = 1D-myo-inositol 1,4,5-trisphosphate + diacylglycerol.
Cofactor: Name=Ca(2+); Xref=ChEBI:CHEBI:29108;
Function: The production of the second messenger molecules diacylglycerol (DAG) and inositol 1,4,5-trisphosphate (IP3) is mediated by activated phosphatidylinositol-specific phospholipase C enzymes. {ECO:0000250}.
Similarity: Contains 1 C2 domain. {ECO:0000255 PROSITE- ProRule:PRU00041}.
Similarity: Contains 1 PI-PLC X-box domain. {ECO:0000255 PROSITE- ProRule:PRU00270}.
Similarity: Contains 1 PI-PLC Y-box domain. {ECO:0000255 PROSITE- ProRule:PRU00271}.
Subcellular Location: Cell membrane {ECO:0000250}; Peripheral membrane protein {ECO:0000250}.
Tissue Specificity: Expressed in leaves, roots, flowers and siliques. {ECO:0000269 Ref.6}.
Reactome pathways: Acetylcholine regulates insulin secretion; Fatty Acids bound to GPR40 (FFAR1) regulate insulin secretion; GPVI-mediated activation cascade; Signaling by FGFR1 fusion mutants
GO function: phosphatidylinositol phospholipase C activity (IMP); signal transducer activity (IEA)
GO process: calcium ion homeostasis (IMP); heat acclimation (IMP); intracellular signal transduction (IEA); lipid catabolic process (IEA)
GO component: plasma membrane (IDA)
Domains: C2 domain; PLC-like phosphodiesterase, TIM beta/alpha-barrel domain; Phosphoinositide phospholipase C family; Phospholipase C, phosphatidylinositol-specific , X domain; Phospholipase C, phosphatidylinositol-specific, Y domain